Organism: Homo sapiens
Source: CollecTRI2
Regulator class: DNA-binding transcription factor
Content: signed links from curated resources and from text mining of abstracts (ExTRI2); counts in brackets are statements of an increase or a decrease

Repressed targets (1):
- TP53 (tumor protein p53): ExTRI2; PMID 36358645

Regulator: ZFP14 (ZFP14 zinc finger protein)
